A compound

## Properties
Formula: C34H44O19
Exact mass: 756.2477
Mol weight: 756.70

The compound described above: Myricoside
KEGG compound C10479

## Cross-references
CAS: 76076-04-5
PubChem: 12662
KNApSAcK: C00002761
